cup-3 (WB:WBGene00000844)
Organism: Caenorhabditis elegans
Type: Gene Ontology causal activity model

Annotated activities:
- WBGene00000844 acts causally upstream of or within endocytosis [mutant phenotype: PMID 11560892]